OptFlux repository model iAC560: *Pyruvate metabolism
Organism: Leishmania major strain Friedlin
10 reactions and 9 genes.

reaction | equation | compartment | EC | gene rule | PMID
acetyl-CoA synthase (propionate) | ATP + CoA + Propionate → AMP + Propanoyl CoA + Diphosphate | mitochondria | 6.2.1.1 | LmjF23.0540 or LmjF23.0710 | -
acetyl-CoA synthetase | Acetate + ATP + CoA → Acetyl CoA + AMP + Diphosphate | mitochondria | 6.2.1.1 | LmjF23.0540 or LmjF23.0710 | -
Acylphosphatase | Acetyl phosphate + H2O ⇌ Acetate + H + Phosphate | cytosol | 3.6.1.7 | LmjF25.1960 | -
D-lactate dehydrogenase (glycosome) | D Lactate + NAD+ ⇌ H + Nicotinamide adenine dinucleotide reduced + Pyruvate | glycosome | 1.1.1.28 | LmjF29.0280 or LmjF27.2020 | -
pyruvate phosphate dikinase, glycosome | ATP + Phosphate + Pyruvate → AMP + H + Phosphoenolpyruvate + Diphosphate | glycosome | 2.7.9.1 | LmjF11.1000 | -
lactoylglutathione lyase, mitochondrial (trypanothione) | Methylglyoxal + Reduced trypanothione → S lactoyltrypanothione | mitochondria | 4.4.1.5 | LmjF35.3010 | -
malic enzyme (NAD) | L Malate + NAD+ → CO2 + Nicotinamide adenine dinucleotide reduced + Pyruvate | cytosol | 1.1.1.38 | LmjF24.0770 | -
D-lactate dehydrogenase | D Lactate + NAD+ ⇌ H + Nicotinamide adenine dinucleotide reduced + Pyruvate | cytosol | 1.1.1.28 | LmjF27.2020 or LmjF29.0280 | -
hydroxyacylglutathione hydrolase (trypanothione) | H2O + S lactoyltrypanothione → H + D Lactate + Reduced trypanothione | cytosol | 3.1.2.6 | LmjF12.0220 | -
lactoylglutathione lyase (trypanothione) | Methylglyoxal + Reduced trypanothione → S lactoyltrypanothione | cytosol | 4.4.1.5 | LmjF35.3010 | -